Hadha (MGI:MGI:2135593)
Organism: Mus musculus
Type: Gene Ontology causal activity model

Annotated activities:
- Hadha has enoyl-CoA hydratase activity [author statement supported by traceable reference: PMID 11390422]
- Hadha has long-chain (3S)-3-hydroxyacyl-CoA dehydrogenase (NAD+) activity; occurs in placenta [direct assay: PMID 15240869]
- Hadha acts causally upstream of or within response to insulin [mutant phenotype: PMID 15887119]
- Hadha acts causally upstream of or within fatty acid beta-oxidation [mutant phenotype: PMID 11390422]
Other statements:
- Hadha (located in mitochondrial inner membrane) [high throughput direct assay: PMID 12865426]
- Hadha (located in mitochondrion (part of brain)) [high throughput direct assay: PMID 14651853]
- Hadha (located in mitochondrion (part of heart)) [high throughput direct assay: PMID 14651853]
- Hadha (located in mitochondrion (part of liver)) [high throughput direct assay: PMID 14651853]
- Hadha (located in mitochondrion (part of metanephros)) [high throughput direct assay: PMID 14651853]
- Hadha (located in mitochondrion) [author statement supported by traceable reference: PMID 11390422]